Causal activity model. Organism: Mus musculus.

1. activity of Comt [PMID 22688335]
   is causally upstream of or within renal filtration [PMID 22688335]
2. activity of Comt [PMID 22688335]
   is causally upstream of or within glomerulus development [PMID 22688335]
3. activity of Comt [PMID 22688335]
   is causally upstream of or within renal albumin absorption [PMID 22688335]
4. activity of Comt [PMID 22688335]
   is causally upstream of or within gene expression [PMID 22688335]
5. activity of Ddc [PMID 22688335]
   is causally upstream of or within kidney development [PMID 22688335]

Gene products: Comt, Ddc

Model: Comt, Ddc mouse PMID:22688335